sodium arsenite (part 15 of 17)
Rattus norvegicus, Comparative Toxicogenomics Database, MeSH C017947

- sodium arsenite results in increased positive regulation of mitochondrial depolarization, in Pituitary Gland, Anterior, Cells, Cultured (PMID 27151894)
- sodium arsenite results in decreased positive regulation of mitochondrial electron transport, NADH to ubiquinone, in Brain, Mitochondria (PMID 25764338)
- sodium arsenite results in decreased positive regulation of mitochondrial membrane potential, in Corpus Striatum (PMID 25179238)
- sodium arsenite results in increased positive regulation of monocyte extravasation, in Heart, Myocardium (PMID 37120063)
- sodium arsenite results in decreased positive regulation of multicellular organism growth, in Body Regions (PMID 28099871, 34673086)
- sodium arsenite results in increased positive regulation of NAD(P)H oxidase activity, in Aorta (PMID 26079204)
- sodium arsenite results in increased positive regulation of necrotic cell death, in Substantia Nigra, Neurons (PMID 17681577)
- sodium arsenite results in increased positive regulation of necrotic cell death, in Liver (PMID 38897041)
- zingerone inhibits the reaction [sodium arsenite results in increased positive regulation of necrotic cell death], in Liver (PMID 38897041)
- [sodium arsenite co-treated with lead acetate co-treated with Cadmium Chloride] results in decreased positive regulation of neural retina development, in Retinal Ganglion Cells (PMID 23680456)
- [SERPINF1 protein co-treated with sodium arsenite] results in increased positive regulation of neuron apoptotic process, in PC12 Cells, Mitochondria (PMID 30408888)
- sodium arsenite results in increased positive regulation of neuron apoptotic process, in Substantia Nigra, Neurons (PMID 17681577)
- sodium arsenite results in increased positive regulation of neuron apoptotic process, in PC12 Cells, Mitochondria (PMID 30408888)
- [sodium arsenite results in increased expression of HSPA8 protein] which affects positive regulation of neutrophil activation, in Neutrophils (PMID 10216529)
- sodium arsenite results in increased positive regulation of neutrophil extravasation, in Pulmonary Alveoli (PMID 34673086)
- Acetylcysteine inhibits the reaction [sodium arsenite affects positive regulation of NF-kappaB transcription factor activity], in Mesencephalon, Cell Line (PMID 15849723)
- FLNA protein promotes the reaction [sodium arsenite results in increased positive regulation of NF-kappaB transcription factor activity], in Liver (PMID 37740811)
- [FLNA protein promotes the reaction [sodium arsenite results in increased positive regulation of NF-kappaB transcription factor activity]] which results in increased positive regulation of NLRP3 inflammasome complex assembly, in Liver (PMID 37740811)
- [[FLNA protein promotes the reaction [sodium arsenite results in increased positive regulation of NF-kappaB transcription factor activity]] which results in increased positive regulation of NLRP3 inflammasome complex assembly] which results in increased positive regulation of pyroptosis, in Liver (PMID 37740811)
- sodium arsenite affects positive regulation of NF-kappaB transcription factor activity, in Hepatocytes, Cells, Cultured (PMID 8903404)
- sodium arsenite affects positive regulation of NF-kappaB transcription factor activity, in Mesencephalon, Cell Line (PMID 15849723)
- sodium arsenite affects positive regulation of NF-kappaB transcription factor activity, in Kidney (PMID 19672740)
- sodium arsenite inhibits the reaction [Ceruletide affects positive regulation of NF-kappaB transcription factor activity], in Pancreas, Acinar Cells, Cells, Cultured (PMID 17941083)
- sodium arsenite inhibits the reaction [Ceruletide affects positive regulation of NF-kappaB transcription factor activity], in Pancreas (PMID 17941083)
- Ascorbic Acid inhibits the reaction [sodium arsenite affects positive regulation of nitric oxide biosynthetic process], in Hepatocytes, Cell Line (PMID 20028703)
- Butyric Acid inhibits the reaction [sodium arsenite results in decreased positive regulation of nitric oxide biosynthetic process], in Serum (PMID 23921152)
- Butyric Acid inhibits the reaction [[sodium arsenite results in decreased positive regulation of nitric oxide biosynthetic process] which results in decreased abundance of Nitrites], in Serum (PMID 23921152)
- Dimercaprol inhibits the reaction [sodium arsenite results in decreased positive regulation of nitric oxide biosynthetic process], in Serum (PMID 23921152)
- Dimercaprol inhibits the reaction [[sodium arsenite results in decreased positive regulation of nitric oxide biosynthetic process] which results in decreased abundance of Nitrites], in Serum (PMID 23921152)
- pimagedine inhibits the reaction [sodium arsenite results in decreased positive regulation of nitric oxide biosynthetic process], in Serum (PMID 23921152)
- pimagedine inhibits the reaction [[sodium arsenite results in decreased positive regulation of nitric oxide biosynthetic process] which results in decreased abundance of Nitrites], in Serum (PMID 23921152)
- Plant Extracts inhibits the reaction [sodium arsenite results in increased positive regulation of nitric oxide biosynthetic process], in Liver (PMID 26085057)
- sodium arsenite affects positive regulation of nitric oxide biosynthetic process, in Hepatocytes, Cell Line (PMID 20028703)
- sodium arsenite affects positive regulation of nitric oxide biosynthetic process, in Liver (PMID 24620584)
- sodium arsenite affects positive regulation of nitric oxide biosynthetic process, in Pancreas (PMID 24620584)
- sodium arsenite inhibits the reaction [Lipopolysaccharides results in increased positive regulation of nitric oxide biosynthetic process], in Spleen, Lymphocytes (PMID 23747587)
- sodium arsenite results in decreased positive regulation of nitric oxide biosynthetic process, in Serum (PMID 23921152)
- [sodium arsenite results in decreased positive regulation of nitric oxide biosynthetic process] which results in decreased abundance of Nitrites, in Serum (PMID 23921152)
- sodium arsenite results in increased positive regulation of nitric oxide biosynthetic process, in Liver (PMID 26085057)
- [Sodium Selenite co-treated with Plant Extracts] inhibits the reaction [sodium arsenite results in increased positive regulation of nitric oxide biosynthetic process], in Liver (PMID 26085057)
- Sodium Selenite inhibits the reaction [sodium arsenite results in increased positive regulation of nitric oxide biosynthetic process], in Liver (PMID 26085057)
- eleostearic acid inhibits the reaction [sodium arsenite affects positive regulation of nitric-oxide synthase activity], in Plasma (PMID 20851731)
- eleostearic acid inhibits the reaction [sodium arsenite affects positive regulation of nitric-oxide synthase activity], in Liver (PMID 20851731)
- eleostearic acid inhibits the reaction [sodium arsenite results in increased positive regulation of nitric-oxide synthase activity], in Kidney (PMID 23422533)
- punicic acid inhibits the reaction [sodium arsenite affects positive regulation of nitric-oxide synthase activity], in Plasma (PMID 20851731)
- punicic acid inhibits the reaction [sodium arsenite affects positive regulation of nitric-oxide synthase activity], in Liver (PMID 20851731)
- punicic acid inhibits the reaction [sodium arsenite results in increased positive regulation of nitric-oxide synthase activity], in Kidney (PMID 23422533)
- sodium arsenite affects positive regulation of nitric-oxide synthase activity, in Plasma (PMID 20851731)
- sodium arsenite affects positive regulation of nitric-oxide synthase activity, in Liver (PMID 20851731)
- sodium arsenite results in increased positive regulation of nitric-oxide synthase activity, in Kidney (PMID 23422533)
- FLNA protein promotes the reaction [sodium arsenite results in increased positive regulation of NLRP3 inflammasome complex assembly], in Liver (PMID 37740811)
- Matrines inhibits the reaction [sodium arsenite results in increased positive regulation of NLRP3 inflammasome complex assembly], in Urinary Bladder, Epithelial Cells (PMID 39201564)
- sodium arsenite results in increased positive regulation of NLRP3 inflammasome complex assembly, in Liver (PMID 37740811)
- sodium arsenite results in increased positive regulation of NLRP3 inflammasome complex assembly, in Urinary Bladder, Epithelial Cells (PMID 39201564)
- sodium arsenite results in decreased positive regulation of organ growth, in Testis (PMID 29214690)
- sodium arsenite results in decreased positive regulation of organ growth, in Epididymis (PMID 29214690)
- sodium arsenite results in decreased positive regulation of organ growth, in Seminal Vesicles (PMID 29214690)
- sodium arsenite results in decreased positive regulation of organ growth, in Prostate (PMID 29214690)
- sodium arsenite results in decreased positive regulation of organ growth, in Vas Deferens (PMID 29214690)
- Thioctic Acid inhibits the reaction [sodium arsenite results in decreased positive regulation of organ growth], in Testis (PMID 29214690)
- Thioctic Acid inhibits the reaction [sodium arsenite results in decreased positive regulation of organ growth], in Epididymis (PMID 29214690)
- Thioctic Acid inhibits the reaction [sodium arsenite results in decreased positive regulation of organ growth], in Seminal Vesicles (PMID 29214690)
- Thioctic Acid inhibits the reaction [sodium arsenite results in decreased positive regulation of organ growth], in Prostate (PMID 29214690)
- Thioctic Acid inhibits the reaction [sodium arsenite results in decreased positive regulation of organ growth], in Vas Deferens (PMID 29214690)
- sodium arsenite affects positive regulation of p38MAPK cascade, in Liver, Cell Line, Tumor (PMID 9712902)
- [sodium arsenite co-treated with Cadmium Chloride co-treated with lead acetate] results in increased positive regulation of p38MAPK cascade, in Astrocytes, Cell Line, Tumor (PMID 26396915)
- sodium arsenite results in increased positive regulation of p38MAPK cascade, in Cerebellar Cortex, Neurons, Cells, Cultured (PMID 24357338)
- sodium arsenite results in increased positive regulation of p38MAPK cascade, in Corpus Striatum (PMID 25179238)
- sodium arsenite results in increased positive regulation of p38MAPK cascade, in Frontal Lobe (PMID 24517892)
- sodium arsenite results in increased positive regulation of p38MAPK cascade, in Hippocampus (PMID 24517892)
- Curcumin inhibits the reaction [sodium arsenite affects positive regulation of phosphatase activity], in Plasma (PMID 18809455)
- sodium arsenite affects positive regulation of phosphatase activity, in Plasma (PMID 18809455)
- sodium arsenite affects positive regulation of phosphatase activity, in Kidney (PMID 12883085)
- sodium arsenite affects positive regulation of phosphatase activity, in Liver (PMID 12883085)
- [Acetylcysteine co-treated with Atorvastatin] inhibits the reaction [sodium arsenite results in decreased positive regulation of phospholipid scramblase activity], in Erythrocytes (PMID 20946910)
- sodium arsenite results in decreased positive regulation of phospholipid scramblase activity, in Erythrocytes (PMID 20946910)
- [Acetylcysteine co-treated with Atorvastatin] inhibits the reaction [sodium arsenite results in decreased positive regulation of phospholipid translocation], in Erythrocytes (PMID 20946910)
- sodium arsenite results in decreased positive regulation of phospholipid translocation, in Erythrocytes (PMID 20946910)
- sodium arsenite affects positive regulation of prostaglandin biosynthetic process, in Brain (PMID 24448467)
- sodium arsenite results in decreased positive regulation of protein kinase B signaling (PMID 28366046)
- sodium arsenite results in increased positive regulation of protein kinase C activity, in Aorta (PMID 26079204)
- Dietary Fats promotes the reaction [sodium arsenite results in increased positive regulation of pyroptosis], in Blood Vessels, Endothelium (PMID 38042275)
- FLNA protein promotes the reaction [sodium arsenite results in increased positive regulation of pyroptosis], in Liver (PMID 37740811)
- sodium arsenite results in increased positive regulation of pyroptosis, in Blood Vessels, Endothelium (PMID 38042275)
- sodium arsenite results in increased positive regulation of pyroptosis, in Liver (PMID 37740811)
- [Acetylcysteine co-treated with Atorvastatin] inhibits the reaction [sodium arsenite results in increased positive regulation of reactive oxygen species biosynthetic process], in Erythrocytes (PMID 20946910)
- Acetylcysteine inhibits the reaction [sodium arsenite affects positive regulation of reactive oxygen species biosynthetic process], in Mesencephalon, Cell Line (PMID 15849723)
- Acetylcysteine inhibits the reaction [sodium arsenite results in increased positive regulation of reactive oxygen species biosynthetic process], in Erythrocytes (PMID 20946910)
- alpha-Tocopherol inhibits the reaction [sodium arsenite affects positive regulation of reactive oxygen species biosynthetic process], in Mesencephalon, Cell Line (PMID 15849723)
- sodium arsenite affects positive regulation of reactive oxygen species biosynthetic process, in Mesencephalon, Cell Line (PMID 15849723)
- sodium arsenite affects positive regulation of reactive oxygen species biosynthetic process, in Kidney (PMID 19672740)
- sodium arsenite results in increased positive regulation of reactive oxygen species biosynthetic process, in Blood (PMID 22614922, 24970117)
- sodium arsenite results in increased positive regulation of reactive oxygen species biosynthetic process, in Tissues (PMID 24970117)
- sodium arsenite results in increased positive regulation of reactive oxygen species biosynthetic process, in Aorta (PMID 26079204)
- sodium arsenite results in increased positive regulation of reactive oxygen species biosynthetic process, in Corpus Striatum (PMID 25179238)
- sodium arsenite results in increased positive regulation of reactive oxygen species biosynthetic process, in Brain, Mitochondria (PMID 25764338)
- sodium arsenite results in increased positive regulation of reactive oxygen species biosynthetic process, in Brain (PMID 22614922)
- sodium arsenite results in increased positive regulation of reactive oxygen species biosynthetic process, in Liver (PMID 22614922)
- sodium arsenite results in increased positive regulation of reactive oxygen species biosynthetic process, in Erythrocytes (PMID 20946910)
- sodium arsenite results in increased positive regulation of reactive oxygen species biosynthetic process, in Pituitary Gland, Anterior, Cells, Cultured (PMID 27151894)
- Taurine inhibits the reaction [sodium arsenite affects positive regulation of reactive oxygen species biosynthetic process], in Kidney (PMID 19672740)
- sodium arsenite affects positive regulation of release of cytochrome c from mitochondria, in Kidney (PMID 19672740)
- sodium arsenite results in decreased positive regulation of removal of superoxide radicals, in Brain, Mitochondria (PMID 25764338)
- sodium arsenite results in increased positive regulation of response to oxidative stress, in Uterus (PMID 31429093)
- sodium arsenite results in increased positive regulation of response to oxidative stress, in Liver (PMID 37368603)
- sodium arsenite affects positive regulation of serotonin secretion, in Plasma, Mesencephalon (PMID 12883085)
- sodium arsenite affects positive regulation of serotonin secretion, in Plasma, Diencephalon (PMID 12883085)
- Sodium Selenite inhibits the reaction [sodium arsenite affects positive regulation of serotonin secretion], in Plasma (PMID 12883085)
- [Polyribonucleotides results in increased positive regulation of siRNA production] inhibits the reaction [sodium arsenite inhibits the reaction [AGO2 protein binds to TARBP2 protein]], in Kidney Tubules, Proximal, Epithelial Cells, Cell Line (PMID 30404558)
- [Polyribonucleotides results in increased positive regulation of siRNA production] inhibits the reaction [sodium arsenite results in increased stress granule assembly], in Kidney Tubules, Proximal, Epithelial Cells, Cell Line (PMID 30404558)
- [Polyribonucleotides results in increased positive regulation of siRNA production] inhibits the reaction [[sodium arsenite results in increased stress granule assembly] which affects the localization of AGO2 protein], in Kidney Tubules, Proximal, Epithelial Cells, Cell Line (PMID 30404558)
- [Polyribonucleotides results in increased positive regulation of siRNA production] inhibits the reaction [[sodium arsenite results in increased stress granule assembly] which affects the localization of EIF3B protein], in Kidney Tubules, Proximal, Epithelial Cells, Cell Line (PMID 30404558)
- [Polyribonucleotides results in increased positive regulation of siRNA production] inhibits the reaction [[sodium arsenite results in increased stress granule assembly] which affects the localization of ELAVL1 protein], in Kidney Tubules, Proximal, Epithelial Cells, Cell Line (PMID 30404558)
- sodium arsenite inhibits the reaction [[Polyribonucleotides results in increased positive regulation of siRNA production] inhibits the reaction [AGO2 protein binds to ELAVL1 protein]], in Kidney Tubules, Proximal, Epithelial Cells, Cell Line (PMID 30404558)
- Atorvastatin inhibits the reaction [sodium arsenite affects positive regulation of superoxide anion generation], in Aorta, Thoracic, Endothelial Cells (PMID 20694523)
- Atorvastatin inhibits the reaction [sodium arsenite affects positive regulation of superoxide anion generation], in Aorta, Thoracic (PMID 17658639, 19943121)
- benphothiamine inhibits the reaction [sodium arsenite affects positive regulation of superoxide anion generation], in Aorta, Thoracic (PMID 19943121)
- bis(maltolato)oxovanadium(IV) inhibits the reaction [sodium arsenite affects positive regulation of superoxide anion generation], in Aorta, Thoracic (PMID 17658639)
- Butyric Acid inhibits the reaction [sodium arsenite results in increased positive regulation of superoxide anion generation], in Aorta, Thoracic (PMID 23921152)
- Dimercaprol inhibits the reaction [sodium arsenite results in increased positive regulation of superoxide anion generation], in Aorta, Thoracic (PMID 23921152)
- Fenofibrate inhibits the reaction [sodium arsenite affects positive regulation of superoxide anion generation], in Aorta, Thoracic, Endothelial Cells (PMID 20694523)
- Glyburide inhibits the reaction [bis(maltolato)oxovanadium(IV) inhibits the reaction [sodium arsenite affects positive regulation of superoxide anion generation]], in Aorta, Thoracic (PMID 17658639)
- pimagedine inhibits the reaction [sodium arsenite results in increased positive regulation of superoxide anion generation], in Aorta, Thoracic (PMID 23921152)
- sodium arsenite affects positive regulation of superoxide anion generation, in Aorta, Thoracic, Endothelial Cells (PMID 20694523)
- sodium arsenite affects positive regulation of superoxide anion generation, in Aorta, Thoracic (PMID 17658639, 19943121)
- sodium arsenite results in increased positive regulation of superoxide anion generation, in Aorta, Thoracic (PMID 23921152)
- Acetylcarnitine inhibits the reaction [sodium arsenite results in decreased positive regulation of superoxide dismutase activity], in Liver (PMID 26349760)
- Acetylcarnitine inhibits the reaction [sodium arsenite results in decreased positive regulation of superoxide dismutase activity], in Kidney (PMID 26349760)
- Acetylcarnitine inhibits the reaction [sodium arsenite results in decreased positive regulation of superoxide dismutase activity], in Myocardium (PMID 26349760)
- Acetylcarnitine inhibits the reaction [sodium arsenite results in decreased positive regulation of superoxide dismutase activity], in Lung (PMID 26349760)
- Acetylcarnitine inhibits the reaction [sodium arsenite results in decreased positive regulation of superoxide dismutase activity], in Brain (PMID 26349760)
- Acetylcarnitine inhibits the reaction [sodium arsenite results in decreased positive regulation of superoxide dismutase activity], in Plasma (PMID 26349760)
- eleostearic acid inhibits the reaction [sodium arsenite results in decreased positive regulation of superoxide dismutase activity], in Kidney (PMID 23422533)
- Melatonin inhibits the reaction [sodium arsenite results in decreased positive regulation of superoxide dismutase activity], in Testis (PMID 24318767)
- punicic acid inhibits the reaction [sodium arsenite results in decreased positive regulation of superoxide dismutase activity], in Kidney (PMID 23422533)
- Quercetin inhibits the reaction [sodium arsenite results in decreased positive regulation of superoxide dismutase activity], in Testis (PMID 25539033)
- sodium arsenite results in decreased positive regulation of superoxide dismutase activity, in Blood (PMID 22614922, 24970117)
- sodium arsenite results in decreased positive regulation of superoxide dismutase activity, in Tissues (PMID 24970117)
- sodium arsenite results in decreased positive regulation of superoxide dismutase activity, in Liver (PMID 22614922, 26349760)
- sodium arsenite results in decreased positive regulation of superoxide dismutase activity, in Kidney (PMID 23422533, 26349760)
- sodium arsenite results in decreased positive regulation of superoxide dismutase activity, in Myocardium (PMID 26349760)
- sodium arsenite results in decreased positive regulation of superoxide dismutase activity, in Lung (PMID 26349760)
- sodium arsenite results in decreased positive regulation of superoxide dismutase activity, in Brain (PMID 22614922, 26349760)
- sodium arsenite results in decreased positive regulation of superoxide dismutase activity, in Plasma (PMID 26349760)
- sodium arsenite results in decreased positive regulation of superoxide dismutase activity, in Corpus Striatum (PMID 25179238)
- sodium arsenite results in decreased positive regulation of superoxide dismutase activity, in Frontal Lobe (PMID 24517892)
- sodium arsenite results in decreased positive regulation of superoxide dismutase activity, in Hippocampus (PMID 24517892)
- sodium arsenite results in decreased positive regulation of superoxide dismutase activity, in Testis (PMID 24318767, 25539033)
- sodium arsenite results in increased positive regulation of superoxide dismutase activity, in Liver (PMID 24620584)
- sodium arsenite results in increased positive regulation of superoxide dismutase activity, in Pancreas (PMID 24620584)
- sodium arsenite results in increased positive regulation of superoxide dismutase activity, in Heart (PMID 28366046)
- candesartan cilexetil inhibits the reaction [sodium arsenite results in increased positive regulation of systemic arterial blood pressure], in Cardiovascular System (PMID 27889505)
- sodium arsenite results in increased positive regulation of systemic arterial blood pressure, in Cardiovascular System (PMID 26079204, 27889505)
- [Curcumin co-treated with Polylactic Acid-Polyglycolic Acid Copolymer] inhibits the reaction [sodium arsenite inhibits the reaction [keyhole-limpet hemocyanin results in increased positive regulation of T cell activation]], in Spleen, Lymphocytes (PMID 23747587)
- [Curcumin co-treated with Polylactic Acid-Polyglycolic Acid Copolymer] inhibits the reaction [sodium arsenite inhibits the reaction [Mitogens results in increased positive regulation of T cell activation]], in Spleen, Lymphocytes (PMID 23747587)
- sodium arsenite inhibits the reaction [keyhole-limpet hemocyanin results in increased positive regulation of T cell activation], in Spleen, Lymphocytes (PMID 23747587)
- sodium arsenite inhibits the reaction [Mitogens results in increased positive regulation of T cell activation], in Spleen, Lymphocytes (PMID 23747587)
- [sodium arsenite co-treated with Cadmium Chloride co-treated with lead acetate] results in increased positive regulation of tight junction disassembly, in Liver, Epithelial Cells, Cell Line (PMID 39722890)
- candesartan cilexetil inhibits the reaction [sodium arsenite results in increased positive regulation of transforming growth factor beta production], in Aorta, Thoracic (PMID 27889505)
- sodium arsenite results in increased positive regulation of transforming growth factor beta production, in Aorta, Thoracic (PMID 27889505)
- sodium arsenite results in increased positive regulation of triglyceride biosynthetic process, in Blood, Serum (PMID 39746780)
- sodium arsenite affects positive regulation of tumor necrosis factor production, in Brain (PMID 24448467)
- sodium arsenite affects positive regulation of tumor necrosis factor production, in Muscles (PMID 22236721)
- sodium arsenite affects positive regulation of tumor necrosis factor production, in Kidney (PMID 19672740)
- Taurine inhibits the reaction [sodium arsenite affects positive regulation of tumor necrosis factor production], in Kidney (PMID 19672740)
- [Curcumin co-treated with Polylactic Acid-Polyglycolic Acid Copolymer] inhibits the reaction [sodium arsenite inhibits the reaction [keyhole-limpet hemocyanin results in increased positive regulation of type IV hypersensitivity]], in Foot (PMID 23747587)
- sodium arsenite inhibits the reaction [keyhole-limpet hemocyanin results in increased positive regulation of type IV hypersensitivity], in Foot (PMID 23747587)
- sodium arsenite results in increased positive regulation of vascular permeability, in Lung, Capillaries (PMID 34673086)
- [Amino Acids, Peptides, and Proteins co-treated with zinc protoporphyrin co-treated with sodium arsenite] affects the reaction [Phenylephrine affects positive regulation of vasoconstriction], in Aorta, Thoracic (PMID 9756530)
- Atorvastatin inhibits the reaction [sodium arsenite inhibits the reaction [Acetylcholine inhibits the reaction [Phenylephrine affects positive regulation of vasoconstriction]]], in Aorta, Thoracic, Endothelial Cells (PMID 20694523)
- Atorvastatin inhibits the reaction [sodium arsenite inhibits the reaction [Acetylcholine inhibits the reaction [Phenylephrine affects positive regulation of vasoconstriction]]], in Aorta, Thoracic (PMID 17658639, 19943121)
- benphothiamine inhibits the reaction [sodium arsenite inhibits the reaction [Acetylcholine inhibits the reaction [Phenylephrine affects positive regulation of vasoconstriction]]], in Aorta, Thoracic (PMID 19943121)
- bis(maltolato)oxovanadium(IV) inhibits the reaction [sodium arsenite inhibits the reaction [Acetylcholine inhibits the reaction [Phenylephrine affects positive regulation of vasoconstriction]]], in Aorta, Thoracic (PMID 17658639)
- Fenofibrate inhibits the reaction [sodium arsenite inhibits the reaction [Acetylcholine inhibits the reaction [Phenylephrine affects positive regulation of vasoconstriction]]], in Aorta, Thoracic, Endothelial Cells (PMID 20694523)
- Glyburide inhibits the reaction [bis(maltolato)oxovanadium(IV) inhibits the reaction [sodium arsenite inhibits the reaction [Acetylcholine inhibits the reaction [Phenylephrine affects positive regulation of vasoconstriction]]]], in Aorta, Thoracic (PMID 17658639)
- sodium arsenite inhibits the reaction [Acetylcholine inhibits the reaction [Phenylephrine affects positive regulation of vasoconstriction]], in Aorta, Thoracic, Endothelial Cells (PMID 20694523)
- sodium arsenite inhibits the reaction [Acetylcholine inhibits the reaction [Phenylephrine affects positive regulation of vasoconstriction]], in Aorta, Thoracic (PMID 17658639, 19943121)
- sodium arsenite promotes the reaction [AGT protein modified form results in increased positive regulation of vasoconstriction], in Aorta (PMID 26079204)
- sodium arsenite results in increased post-transcriptional regulation of gene expression, in Insulin-Secreting Cells, Cell Line, Tumor (PMID 35314868)
- [sodium arsenite results in increased post-transcriptional regulation of gene expression] which results in decreased expression of CCND2 mRNA, in Insulin-Secreting Cells, Cell Line, Tumor (PMID 35314868)
- [sodium arsenite results in increased post-transcriptional regulation of gene expression] which results in decreased expression of KCNA2 mRNA, in Insulin-Secreting Cells, Cell Line, Tumor (PMID 35314868)
- [sodium arsenite results in increased post-transcriptional regulation of gene expression] which results in decreased expression of PTEN mRNA, in Insulin-Secreting Cells, Cell Line, Tumor (PMID 35314868)
- [sodium arsenite results in increased post-transcriptional regulation of gene expression] which results in decreased expression of QSER1 mRNA, in Insulin-Secreting Cells, Cell Line, Tumor (PMID 35314868)
- sodium arsenite affects preantral ovarian follicle growth, in Ovary (PMID 31199764)
- sodium arsenite results in decreased progesterone secretion, in Serum (PMID 30151564)
- [Acetylcysteine co-treated with Atorvastatin] inhibits the reaction [[sodium arsenite results in increased abundance of 4-hydroxy-2-nonenal] which results in increased protein alkylation], in Erythrocytes (PMID 20946910)
- Acetylcysteine inhibits the reaction [[sodium arsenite results in increased abundance of 4-hydroxy-2-nonenal] which results in increased protein alkylation], in Erythrocytes (PMID 20946910)
- [sodium arsenite results in increased abundance of 4-hydroxy-2-nonenal] which results in increased protein alkylation, in Erythrocytes (PMID 20946910)
- [sodium arsenite results in increased abundance of Arsenic] which results in increased protein hydroxylation, in Kidney (PMID 33026618)
- [sodium arsenite results in increased abundance of Arsenic] which results in increased protein hydroxylation, in Liver (PMID 33026618)
- [[sodium arsenite results in increased abundance of Arsenic] which results in increased protein hydroxylation] which results in increased abundance of Hydroxyproline, in Kidney (PMID 33026618)
